MetaCyc pathway: acrylate degradation

6 reactions in ModelSEED biochemistry, ordered through shared intermediates.

1. rxn21285 | RXN-10985.c | H2O + Acrylyl-CoA => CoA + H+ + Acrylate | dG'0 -7.0 +/- 0.4 kcal/mol (eQuilibrator)
2. rxn21286 | RXN-10986.c | 2 H2O + Acrylyl-CoA => CoA + H+ + Hydracrylic acid
3. rxn01174 | 3-hydroxypropanoate:NAD+ oxidoreductase | NAD + Hydracrylic acid <=> NADH + H+ + 3-Oxopropanoate | EC 1.1.1.59; dG'0 2.8 +/- 0.0 kcal/mol (openTECR)
4. rxn00501 | 3-Oxopropanoate:NAD+ oxidoreductase (decarboxylating, CoA-acetylating) | NAD + CoA + 3-Oxopropanoate <=> NADH + CO2 + Acetyl-CoA | EC 1.2.1.18, 1.2.1.27
5. rxn00502 | 3-Oxopropanoate:NADP+ oxidoreductase (decarboxylating, CoA-acetylating) | NADP + CoA + 3-Oxopropanoate <=> NADPH + CO2 + Acetyl-CoA | EC 1.2.1.18
6. rxn25951 | 3-oxopropanoate:NAD(P)+ oxidoreductase (decarboxylating, CoA-acetylating) | CoA + 3-Oxopropanoate + NAD-P-OR-NOP <=> CO2 + Acetyl-CoA + NADH-P-OR-NOP | EC 1.2.1.18

Classes: Carboxylate Degradation; Degradation/Utilization/Assimilation